Caption: Outline of the pathway of synthesis of resolvins and related mediators from EPA and DHA. COX, cyclooxygenase; HpDHA, hydroperoxydocosahexaenoic acid; HpEPE, hydroperoxyeicosapentaenoic acid; LOX, lipoxygenase; LT, leukotriene; PG, prostaglandin; Rv, resolvin; TX, thromboxane
Paper: Omega-3 Fatty Acids and Inflammatory Processes. Philip C. Calder. Nutrients. 2010 Mar;2(3):355-374. PMC3257651, F4
Pathway figure: Outline of the pathway of synthesis of resolvins and related mediators from EPA and DHA
